Organism: Synechococcus sp. (strain RCC307)

Sub-pathway: CO(2) and NH(3) from urea (urease route)
Step 1 of 1: Urease subunit gamma, gene ureA (SynRCC307_2461), UniProt A5GWV5, EC 3.5.1.5
  urea + 2 H2O + H(+) = hydrogencarbonate + 2 NH4(+) [RHEA:20557]
  Location: Cytoplasm
  Evidence for the pathway: by sequence model
Step 1 of 1: Urease subunit beta, gene ureB (SynRCC307_2462), UniProt A5GWV6, EC 3.5.1.5
  urea + 2 H2O + H(+) = hydrogencarbonate + 2 NH4(+) [RHEA:20557]
  Location: Cytoplasm
  Evidence for the pathway: by sequence model
Step 1 of 1: Urease subunit alpha, gene ureC (SynRCC307_2463), UniProt A5GWV7, EC 3.5.1.5
  urea + 2 H2O + H(+) = hydrogencarbonate + 2 NH4(+) [RHEA:20557]
  Cofactors: Ni cation
  Location: Cytoplasm
  Evidence for the pathway: by sequence model

Pathway: urea degradation (nitrogen metabolism) in Synechococcus sp. (strain RCC307).
